Voltage-dependent L-type calcium channel subunit alpha-1F (gene CACNA1F, UniProt O60840, HMDBP07494); also called Voltage-gated calcium channel subunit alpha Cav1.4

Organism: Homo sapiens
Location: Membrane; Multi-pass membrane protein
General function: Involved in ion channel activity
Specific function: Voltage-sensitive calcium channels (VSCC) mediate the entry of calcium ions into excitable cells and are also involved in a variety of calcium-dependent processes, including muscle contraction, hormone or neurotransmitter release, gene expression, cell motility, cell division and cell death. The isoform alpha-1F gives rise to L-type calcium currents. Long-lasting (L-type) calcium channels belong to the 'high-voltage activated' (HVA) group. They are blocked by dihydropyridines (DHP), phenylalkylamines, benzothiazepines, and by omega-agatoxin-IIIA (omega-Aga-IIIA). They are however insensitive to omega-conotoxin- GVIA (omega-CTx-GVIA) and omega-agatoxin-IVA (omega-Aga-IVA)
Domains: Ion_trans (PF00520), Ca_chan_IQ (PF08763)

Associated metabolites:
Calcium; Verapamil; Nimodipine (PMID 20334460, 20335610, 19844625, 20661350); Cinnarizine (PMID 3530295, 1281221); O-Desmethylverapamil (D-702) (PMID 19125880)

Gene Ontology:
Component: voltage-gated calcium channel complex; cell part; integral to membrane; intrinsic to membrane; ion channel complex; membrane part; membrane; cation channel complex; protein complex; macromolecular complex; calcium channel complex
Function: calcium channel activity; voltage-gated calcium channel activity; cation channel activity; transmembrane transporter activity; ion channel activity; ion transmembrane transporter activity; substrate-specific transmembrane transporter activity; transporter activity
Process: transmembrane transport; cation transport; ion transport; transport; di-, tri-valent inorganic cation transport; divalent metal ion transport; calcium ion transport; establishment of localization

References:
PMID 15772651, PMID 9662399, PMID 10873387, PMID 9344658, PMID 11281458, PMID 12111638, PMID 12187427, PMID 15897456, PMID 16960802, PMID 16505158, PMID 17525176